MNXR162839: Triacylglycerol acylhydrolase (16:1(9Z)/16:1(9Z)/16:0)

Reaction: hexadecanoate (MNXM108) + 1,2-Diacyl-sn-glycerol (dihexadec-9-enoyl, n-C16:1) (MNXM3774) = Triacylglycerol (16:1(9Z)/16:1(9Z)/16:0) (MNXM1094194) + H2O (WATER)
Not balanced or not checked.
Compounds:
- hexadecanoate (MNXM108; chebi:7896), C16H31O2, charge -1, SMILES CCCCCCCCCCCCCCCC(=O)[O-]
- 1,2-Diacyl-sn-glycerol (dihexadec-9-enoyl, n-C16:1) (MNXM3774; biggM:12dgr161), C35H64O5, charge 0, SMILES CCCCCCC=CCCCCCCCC(=O)OCC(CO)OC(=O)CCCCCCCC=CCCCCCC
- Triacylglycerol (16:1(9Z)/16:1(9Z)/16:0) (MNXM1094194; biggM:tag1619Z1619Z160)
- H2O (WATER; mnx:WATER), H2O, charge 0, SMILES [H]O[H]

The same reaction in each source database:
- BiGG TAGAH_HDE_HDE_PALM_c (Triacylglycerol acylhydrolase (16:1(9Z)/16:1(9Z)/16:0)): 1,2-Diacyl-sn-glycerol (dihexadec-9-enoyl, n-C16:1) + H+ + Hexadecanoate (n-C16:0) = H2O H2O + Triacylglycerol (16:1(9Z)/16:1(9Z)/16:0)
